MNXR120836: phthioceranic/hydroxyphthioceranic acid synthase

Reaction: 8 (S)-methylmalonyl-CoA (MNXM1107904) + 24 H(+) (MNXM1) + O-(S-hexadecanoylpantetheine-4'-phosphoryl)-L-serine residue (MNXM728537) + 16 NADPH (MNXM738702) = 8 CO2 (MNXM13) + O-(S-C40-phthioceranylpantetheine-4'-phosphoryl)-L-serine residue (MNXM167366) + 16 NADP(+) (MNXM5) + 8 CoA (MNXM727276) + 8 H2O (WATER)
Mass and charge balanced.
Compounds:
- (S)-methylmalonyl-CoA (MNXM1107904; chebi:57327), C25H35N7O19P3S, charge -5, SMILES C[C@@H](C(=O)[O-])C(=O)SCCNC(=O)CCNC(=O)[C@H](O)C(C)(C)COP(=O)([O-])OP(=O)([O-])OC[C@H]1O[C@@H](N2C=NC3=C2N=CN=C3N)[C@H](O)[C@@H]1OP(=O)([O-])[O-]
- H(+) (MNXM1; mnx:PROTON), H, charge 1, SMILES [H+]
- O-(S-hexadecanoylpantetheine-4'-phosphoryl)-L-serine residue (MNXM728537; chebi:78483), C30H55N3O9PS*2, charge -1, SMILES [*]N[C@@H](COP(=O)([O-])OCC(C)(C)[C@@H](O)C(=O)NCCC(=O)NCCSC(=O)CCCCCCCCCCCCCCC)C([*])=O
- NADPH (MNXM738702; chebi:57783), C21H26N7O17P3, charge -4, SMILES NC(=O)C1=CN([C@@H]2O[C@H](COP(=O)([O-])OP(=O)([O-])OC[C@H]3O[C@@H](N4C=NC5=C4N=CN=C5N)[C@H](OP(=O)([O-])[O-])[C@@H]3O)[C@@H](O)[C@H]2O)C=CC1
- CO2 (MNXM13; chebi:16526), CO2, charge 0, SMILES O=C=O
- O-(S-C40-phthioceranylpantetheine-4'-phosphoryl)-L-serine residue (MNXM167366; chebi:142472), C54H103N3O9PS*2, charge -1, SMILES [*]N[C@@H](COP(=O)([O-])OCC(C)(C)[C@@H](O)C(=O)NCCC(=O)NCCSC(=O)[C@@H](C)C[C@@H](C)C[C@@H](C)C[C@@H](C)C[C@@H](C)C[C@@H](C)C[C@@H](C)C[C@@H](C)CCCCCCCCCCCCCCCC)C([*])=O
- NADP(+) (MNXM5; chebi:58349), C21H25N7O17P3, charge -3, SMILES NC(=O)C1=CC=C[N+]([C@@H]2O[C@H](COP(=O)([O-])OP(=O)([O-])OC[C@H]3O[C@@H](N4C=NC5=C4N=CN=C5N)[C@H](OP(=O)([O-])[O-])[C@@H]3O)[C@@H](O)[C@H]2O)=C1
- CoA (MNXM727276; chebi:57287), C21H32N7O16P3S, charge -4, SMILES CC(C)(COP(=O)([O-])OP(=O)([O-])OC[C@H]1O[C@@H](N2C=NC3=C2N=CN=C3N)[C@H](O)[C@@H]1OP(=O)([O-])[O-])[C@@H](O)C(=O)NCCC(=O)NCCS
- H2O (WATER; mnx:WATER), H2O, charge 0, SMILES [H]O[H]
EC numbers: 2.3.1.287 (phthioceranic/hydroxyphthioceranic acid synthase)

The same reaction in each source database:
- MetaCyc RXN-17321: a palmitoyl-[(hydroxy)phthioceranic acid synthase] + 8 (S)-methylmalonyl-CoA + 16 NADPH + 24 H+ => a C40-phthioceranyl-[(hydroxy)phthioceranic acid synthase] + 8 coenzyme A + 8 CO2 + 16 NADP+ + 8 H2O
- ModelSEED rxn48427: 16 NADPH + 24 H+ + 8 D-methylmalonyl-CoA + Palmitoyl-ACP = 8 H2O + 16 NADP + 8 CoA + 8 CO2 + C40-phthioceranyl-PKS2
